Relations of Homo sapiens APOL5 in Comparative Toxicogenomics Database, through Pathway Commons

APOL5 is affected by 3,3',4,4',5-pentachlorobiphenyl [PMID 23146750]; Resveratrol [PMID 23557933]; aristolochic acid A [PMID 33212167]; benzo[a]pyrene [PMID 27901495]; cadmium atom [PMID 24376830]; rotenone [PMID 29955902].